CELF1 (CUGBP Elav-like family member 1)
Homo sapiens, CollecTRI2

Regulator class: other regulator or complex
Content: signed links from curated resources and from text mining of abstracts (ExTRI2); counts in brackets are statements of an increase or a decrease

Activated targets (2):
- AIFM1 (apoptosis inducing factor mitochondria associated 1): GOA; PMID 26366374
- TP53 (tumor protein p53): GOA; PMID 30514107

Repressed targets (1):
- ABCA1 (ATP binding cassette subfamily A member 1): GOA; PMID 27230130
